dimethyl sulfone
Rattus norvegicus, Comparative Toxicogenomics Database, MeSH C025910

Interactions in context:
- dimethyl sulfone inhibits the reaction [Acetic Acid results in decreased activity of CAT protein] (PMID 21463646)
- dimethyl sulfone inhibits the reaction [Acetic Acid results in increased expression of IL1B protein] (PMID 21463646)
